Class: enzyme

Ligands:
- compound 12e [PMID: 18605714] (inhibitor, inhibition; pIC50 7.7; human; PMID 18605714)

Target: sPLA2-10
Family: Phospholipase A2
Genes: human PLA2G10; mouse Pla2g10; rat Pla2g10